Organism: Homo sapiens
EC: 4.2.1.1
Location: Cell membrane; Nucleus; Nucleus; nucleolus; Single-pass type I membrane protein; Single-pass type I membrane protein; Cell projection; microvillus membrane
General function: Involved in carbonate dehydratase activity
Specific function: Reversible hydration of carbon dioxide. Participates in pH regulation. May be involved in the control of cell proliferation and transformation. Appears to be a novel specific biomarker for a cervical neoplasia.
Domains: Carb_anhydrase (PF00194)

Reactions:
Hydrogen carbonate = CO(2)+ Water = CO(2) (experimental data)
reaction R00132 (experimental data)

Associated metabolites:
Zinc; Carbon dioxide; Water; Hydrogen carbonate; Benzthiazide (PMID 19119014); Hydroflumethiazide (PMID 19119014); Zonisamide (PMID 19703035, 18537527, 18782051, 17762320, 17582922)

Gene Ontology:
Biological process: regulation of transcription from RNA polymerase II promoter in response to hypoxia; secretion; morphogenesis of an epithelium; bicarbonate transport; one-carbon metabolic process; small molecule metabolic process
Cellular component: integral to membrane; plasma membrane; microvillus membrane; nucleolus
Function: ion binding; hydro-lyase activity; carbon-oxygen lyase activity; carbonate dehydratase activity; cation binding; lyase activity; zinc ion binding; transition metal ion binding; catalytic activity; binding; metal ion binding
Molecular function: carbonate dehydratase activity; zinc ion binding; metal ion binding
Process: metabolic process; one-carbon metabolic process; cellular metabolic process

References:
PMID 15489334, PMID 15164053, PMID 15340161, PMID 19186056, PMID 19206230, PMID 17314045, PMID 17705204, PMID 8084592, PMID 10709109, PMID 1312272, PMID 8486430, PMID 16310354, PMID 18703501, PMID 18041760, PMID 19805286

Protein: Carbonic anhydrase 9 (gene CA9, UniProt Q16790, HMDBP03173, locus 9p13.3); also called CA-IX, CAIX, Carbonate dehydratase IX, Carbonic anhydrase IX, Membrane antigen MN, P54/58N, RCC-associated antigen G250, Renal cell carcinoma-associated antigen G250, pMW1